Protein: splB
Species: Dictyostelium discoideum
Database: Gene Ontology annotations (dictyBase)
Regulator gene: DDB_G0285321, protein kinase, TKL group

Targets (1):
- dstC (Q54BD4), signal transducer and activator of transcription family protein: target of protein tyrosine kinase activity, direct assay, during or as part of response to differentiation-inducing factor 1, PMID 22699506; target of protein tyrosine kinase activity, direct assay, during or as part of cellular response to sorbitol, PMID 25143406
